Pathway figure: Probiotics in Counteracting the Role of Neutrophils in Cancer Metastasis
Paper: Probiotics in Counteracting the Role of Neutrophils in Cancer Metastasis. Upasana Mangrolia, et al. Vaccines (Basel). 2021 Nov;9(11):1306. PMC8621509, F2
Automatic matches of the figure's words to Homo sapiens gene names (unchecked): TGFB1, TGFB2, TGFB3, IFNB1, MMP1, MMP2, MMP3, MMP7, MMP8, MMP9, MMP10, MMP11, MMP12, MMP13, MMP14, MMP15, MMP16, MMP17, MMP19, MMP20, MMP21, MMP23B, MMP24, MMP25, MMP26, MMP27, MMP28, SPINK5, FAM20C, CXCR4, VEGFA, VEGFB, VEGFC, VEGFD, PGF, BCL2L10

Caption: Role-dependent differentiation of neutrophils (N1 and N2) in cancer: The polarization of neutrophils is induction-dependent, IFN-β for N1 and TGF-β for N2. N1 neutrophils are categorized as antitumor neutrophils based on their cytotoxicity and T cell activation characteristics. N2 neutrophils are protumor neutrophils that induce carcinogenesis via ROS and RNS pathway; impart cancer growth directed by neutrophil elastases, the MMPs, NETs, NE and IL-1β; and promote cancer cell metastasis. N2 phenotype also suppresses T cell activation and proliferation, induces T cell apoptosis and inhibits NK cell activity; N2-type cells also participate in angiogenesis via CXCR4, MMP9 and VEGF expression modulation.
